ADP-L-glycero-beta-D-manno-heptose biosynthesis in Bradyrhizobium sp. (strain ORS 278)

Class: Nucleotide-sugar biosynthesis

Sub-pathway: ADP-L-glycero-beta-D-manno-heptose from D-glycero-beta-D-manno-heptose 7-phosphate
Step 1 of 4: Bifunctional protein HldE, gene hldE (BRADO5201), UniProt A4YYB6, EC 2.7.1.167, 2.7.7.70
  D-glycero-beta-D-manno-heptose 7-phosphate + ATP = D-glycero-beta-D-manno-heptose 1,7-bisphosphate + ADP + H(+) [RHEA:27473]
  D-glycero-beta-D-manno-heptose 1-phosphate + ATP + H(+) = ADP-D-glycero-beta-D-manno-heptose + diphosphate [RHEA:27465]
  Evidence for the pathway: by sequence model
Step 3 of 4: Bifunctional protein HldE, gene hldE (BRADO5201), UniProt A4YYB6, EC 2.7.1.167, 2.7.7.70
  D-glycero-beta-D-manno-heptose 7-phosphate + ATP = D-glycero-beta-D-manno-heptose 1,7-bisphosphate + ADP + H(+) [RHEA:27473]
  D-glycero-beta-D-manno-heptose 1-phosphate + ATP + H(+) = ADP-D-glycero-beta-D-manno-heptose + diphosphate [RHEA:27465]
  Evidence for the pathway: by sequence model
